A compound

[Properties]
* Formula: C94H157N9O25P2
* Exact mass: 1874.0766
* Mol weight: 1875.24

[Reactions]
* ATP + Undecaprenyl-diphospho-N-acetylmuramoyl-(N-acetylglucosamine)-L-alanyl-gamma-D-glutamyl-L-lysyl-D-alanyl-D-alanine + Ammonia <=> ADP + Orthophosphate + this compound (R05030, EC 6.3.5.13)
* Glycyl-tRNA(Gly) + this compound <=> tRNA(Gly) + Undecaprenyl-diphospho-N-acetylmuramoyl-(N-acetylglucosamine)-L-alanyl-D-isoglutaminyl-L-lysyl-(glycyl)-D-alanyl-D-alanine (R08776, EC 2.3.2.16)
* Undecaprenyl-diphospho-N-acetylmuramoyl-(N-acetylglucosamine)-L-alanyl-gamma-D-glutamyl-L-lysyl-D-alanyl-D-alanine + L-Glutamine + ATP + H2O <=> this compound + L-Glutamate + ADP + Orthophosphate (R08855, EC 6.3.5.-)
* beta-D-GlcNAc-(1->4)-Mur2Ac(oyl-L-Ala-gamma-D-O-P-Glu-L-Lys-D-Ala-D-Ala)-diphospho-ditrans,octacis-undecaprenol + Ammonia <=> this compound + Orthophosphate (R12331, EC 6.3.5.13)

[Pathways]
* Peptidoglycan biosynthesis (map00550)
* Metabolic pathways (map01100)

[Classification]
* Lipids > PR  Prenol lipids > PR03 Polyprenols > PR0303 Bactoprenol diphosphates

Name of this compound: Undecaprenyl-diphospho-N-acetylmuramoyl-(N-acetylglucosamine)-L-alanyl-D-isoglutaminyl-L-lysyl-D-alanyl-D-alanine
KEGG compound C05894
Also called: beta-D-GlcNAc-(1->4)-MurNAc-L-Ala-gamma-D-O-P-Glu-L-Lys-D-Ala-D-Ala-diphospho-ditrans,octacis-undecaprenol

[Cross-references]
* PubChem: 8182
* J-GLOBAL: J2.760.275D
